Organism: Homo sapiens
Source: DisGeNet, disease

Members (115):
- ABCC4, ABLIM1, ADARB2, AFF3, AGBL4, AKAP7, ANO4, APPL2, ATP1B1, BCAR3, BPIFA2, C19orf18, C5orf63, CADPS2, CCDC91, CD274, CDCP1, CDH13, CERS6, CFTR, CHCHD3, CHD1L, CHRM2, CHRNA5, CNR1, COLEC12, CSMD1, CSMD3, CSRNP3, CSRP3, CTNNA3, CXCL14, CYP2D6, DDX1, DNAH8, DOCK1, DRD2, DSCAM, EHHADH, EIPR1, ETV6, FAAH, FAM184A, FAM184B, FARP1, FHIT, FHOD3, FKBP15, FRMD4A, GBA3
- GRIA4, GRIK2, GRM5, GRM7, HSPA12A, HYCC1, INSR, KLF12, LDLRAD3, LIMCH1, LRMDA, MACROD2, MKNK1, MPC1, MPP7, MSRA, MYO5C, MYO6, NME7, NPY, NRCAM, NRXN3, OPRD1, OPRM1, OR51E1, PACS1, PARVA, PATJ, PBX1, PCDH15, PDE1C, PIWIL1, PLA2R1, PMAIP1, POLR1D, PRKCE, PRKCH, PRPF4, QSOX1, RAD51B, RHBDD3, RTL6, SAMD4A, SEMA6D, SLC10A2, SLC22A3, SLC2A13, SLC45A2, SLC6A4, SLK
- SPMIP5, SYNE1, TENM2, THSD4, TIAM2, TMPRSS7, TTC21B, WDR11, XKR4, XPO6, XYLT1, ZNF366, ZNF385D, ZNF606, ZNF804A

Category: Prescription Drug Abuse